Organism: Plasmodium falciparum 3D7
Source: Malaria Parasite Metabolic Pathways (MPMP)

Roles in the map and the genes that fill them:
- eIF5A: PF3D7_1204300 (eukaryotic translation initiation factor 5A)
- eRF1 (EC 3.1.1.29): PF3D7_1428600 (peptide chain release factor 1)

This is the pathway eIF5A Functions globally in translation elongation and termination

Category: Genetic Information Processing > Translation
